Organism: Actinobacillus pleuropneumoniae serotype 5b (strain L20)

Sub-pathway: acetyl-CoA from acetate
Step 1 of 2: Acetate kinase, gene ackA (APL_0645), UniProt A3N011, EC 2.7.2.1
  acetate + ATP = acetyl phosphate + ADP [RHEA:11352]
  Cofactors: Mg(2+), Mn(2+)
  Location: Cytoplasm
  Function: Catalyzes the formation of acetyl phosphate from acetate and ATP. Can also catalyze the reverse reaction.
  Evidence for the pathway: by sequence model

Pathway: acetyl-CoA biosynthesis (metabolic intermediate biosynthesis) in Actinobacillus pleuropneumoniae serotype 5b (strain L20).
